FZD4
Type: protein
Organism: Homo sapiens
Identifier: Q9ULV1
Protein name: Frizzled-4

Targets:
1. FZD4 up-regulates the activity of DVL1 by binding. PMID 27096005
2. FZD4 up-regulates the activity of DVL2 by binding. PMID 27096005, PMID 12958364
3. FZD4 up-regulates the activity of DVL3 by binding. PMID 27096005
4. FZD4 up-regulates the activity of LRP5 by binding. PMID 25902418
5. FZD4 up-regulates the activity of LRP6 by binding. PMID 18077588